Molecular pathway of glutaminolysis in NSPCs
Metabolic circuits in neural stem cells. Do-Yeon Kim, et al. Cell Mol Life Sci. ;71(21):4221-4241. PMC4394599, Fig. 3

Molecular pathway of glutaminolysis in NSPCs. After glutamine is taken up into the cells, it is converted to glutamate by the action of glutaminase (GLS). Glutamine metabolism is important for redox balance control through GSH biosynthesis. Cellular uptake and export of glutamine is the rate-limiting step of mTOR activation. mTORC1 regulates glutamine anaplerosis. mTORC1 inhibits CREB-mediated Sirt4 transcription via proteasomal degradation of CREB2. Mitochondria-localized SIRT4 inhibits the activity of glutamate dehydrogenase (GDH, GLUD). Several transcription factors (FoxO, MYC, CREB, p53) regulate glutaminolysis through target gene activation

Automatic matches of the figure's words to Homo sapiens gene names (unchecked): SIRT4, GLS, GLUD1, MYC, SLC38A5
